flagellar hook-length control protein FliK
KEGG ortholog K02414
Symbol: fliK

Pathways
Flagellar assembly (map02040)

Functional classification
KEGG Orthology (KO) > Brite Hierarchies > Protein families: signaling and cellular processes > Bacterial motility proteins
Bacterial motility proteins > Flagellar system > Flagellar assembly proteins > Rod and hook

Genes in model organisms
Escherichia coli K-12 MG1655: fliK
Bacillus subtilis subsp. subtilis 168: fliK
Pseudomonas aeruginosa PAO1: PA1441

Cross-references
COG: COG3144

References
Kawagishi I et al. Characterization of the flagellar hook length control protein fliK of Salmonella typhimurium and Escherichia coli. J Bacteriol 178:2954-9 (1996) PMID:8631687
